Type: protein
Organism: Homo sapiens

Curated causal relations that act on it:
KNG1 (Kininogen-1) up-regulates the activity of [this protein] by binding; regulator modified by cleavage:Arg381;Arg389.
  Evidence (PMID 28966616; Homo sapiens): BK binds receptor B2 (B2R) and triggers inflammation, edema, and symptoms of anaphylaxis.

Kallidin (small molecule) up-regulates the activity of [this protein] by chemical activation.
  Evidence (PMID 31160049; Homo sapiens, HEK-293A cell; Ligand-GPCR dataset): Here we systematically quantified ligand-induced interactions between 148 GPCRs and all 11 unique G alpha subunit C-termini. For each receptor, we probed chimeric G alpha subunit activation via a transforming growth factor-alpha (TGF alpha) shedding response in HEK293 cells lacking endogenous Gq/11- and G12/13- signaling.   We defined positive coupling if any member of the subfamily scored LogRAi ≥ -1 and negative coupling if all of the members scored LogRAi < -1 (Figure 3A-B). ROC analysis gives AUC = 0.78 (Figure S4A) when considering high-confidence known coupling data and suggested a threshold of LogRAi ≥ -1.0 for defining true couplings.   The score associated to this interaction has a LogRAi ≥ -1.0.

SRC (Proto-oncogene tyrosine-protein kinase Src) up-regulates [this protein] by phosphorylation at Tyr347 (RKKSWEVyQGVCQKG), Tyr177 (GVRWAKLySLVIWGC).
  Evidence (PMID 16226010; Homo sapiens): Here we demonstrate that egf is capable of inducing src-mediated phosphorylation of the tyrosine residues 177 and 347 of bkr. Their replacement by phenylalanine led to bkr mutants which are unable to activate the camp pathway.

GRK2 (G protein-coupled receptor kinase 2) down-regulates the activity of [this protein] by phosphorylation at Ser373 (SMGTLRTsISVERQI), Ser366 (EPIQMENsMGTLRTS), Ser375 (GTLRTSIsVERQIHK).
  Evidence (PMID 11517230; Homo sapiens, HEK-293 cell): Ligand-induced phosphorylation is found at Ser339 and Ser346/Ser348 that could be executed by several G protein-coupled receptor kinases. 32P labeling of peptide 3 containing pS346/pS348 was enhanced 1.5–3-fold as compared with mock-transfected cells in the order GRK6 < GRK5 < GRK2 < GRK4α < GRK3. several endogenous GRKs may phosphorylate the B2R and that the various GRKs, even without apparent effect on total GPCR phosphorylation levels, may induce distinct phosphorylation patterns with possible functional consequences for receptor desensitization and sequestration.

GRK3 (G protein-coupled receptor kinase 3) down-regulates the activity of [this protein] by phosphorylation at Ser366 (EPIQMENsMGTLRTS), Ser373 (SMGTLRTsISVERQI), Ser375 (GTLRTSIsVERQIHK).
  Evidence (PMID 11517230; Homo sapiens, HEK-293 cell): Ligand-induced phosphorylation is found at Ser339 and Ser346/Ser348 that could be executed by several G protein-coupled receptor kinases. 32P labeling of peptide 3 containing pS346/pS348 was enhanced 1.5–3-fold as compared with mock-transfected cells in the order GRK6 < GRK5 < GRK2 < GRK4α < GRK3. several endogenous GRKs may phosphorylate the B2R and that the various GRKs, even without apparent effect on total GPCR phosphorylation levels, may induce distinct phosphorylation patterns with possible functional consequences for receptor desensitization and sequestration.
  Evidence (PMID 11517230; Homo sapiens, HEK-293 cell): ...expression of GRK4 drastically increased the basal level of32P incorporation into B2R.[ ]a clustered phosphorylation around Ser(346) is necessary for desensitization of the B2 receptor-induced phospholipase C activation.

GRK4 (G protein-coupled receptor kinase 4) down-regulates the activity of [this protein] by phosphorylation at Ser366 (EPIQMENsMGTLRTS), Ser375 (GTLRTSIsVERQIHK), Ser373 (SMGTLRTsISVERQI).
  Evidence (PMID 11517230; Homo sapiens, HEK-293 cell): ...expression of GRK4 drastically increased the basal level of32P incorporation into B2R.[ ]a clustered phosphorylation around Ser(346) is necessary for desensitization of the B2 receptor-induced phospholipase C activation.
  Evidence (PMID 11517230; Homo sapiens, HEK-293 cell): Expression of GRK4α drastically increased the basal level of32P incorporation into B2R. GRK4α elevated the basal phosphorylation of Ser339 and Ser346/Ser348. phosphorylation of specific residues was correlated with the initiation of receptor internalization and the regulation of its desensitization.

GRK5 (G protein-coupled receptor kinase 5) down-regulates the activity of [this protein] by phosphorylation at Ser375 (GTLRTSIsVERQIHK), Ser373 (SMGTLRTsISVERQI), Ser366 (EPIQMENsMGTLRTS).
  Evidence (PMID 11517230; Homo sapiens, HEK-293 cell): Ligand-induced phosphorylation is found at Ser339 and Ser346/Ser348 that could be executed by several G protein-coupled receptor kinases. 32P labeling of peptide 3 containing pS346/pS348 was enhanced 1.5–3-fold as compared with mock-transfected cells in the order GRK6 < GRK5 < GRK2 < GRK4α < GRK3. several endogenous GRKs may phosphorylate the B2R and that the various GRKs, even without apparent effect on total GPCR phosphorylation levels, may induce distinct phosphorylation patterns with possible functional consequences for receptor desensitization and sequestration.

GRK6 (G protein-coupled receptor kinase 6) down-regulates the activity of [this protein] by phosphorylation at Ser375 (GTLRTSIsVERQIHK), Ser366 (EPIQMENsMGTLRTS), Ser373 (SMGTLRTsISVERQI).
  Evidence (PMID 11517230; Homo sapiens, HEK-293 cell): Ligand-induced phosphorylation is found at Ser339 and Ser346/Ser348 that could be executed by several G protein-coupled receptor kinases. 32P labeling of peptide 3 containing pS346/pS348 was enhanced 1.5–3-fold as compared with mock-transfected cells in the order GRK6 < GRK5 < GRK2 < GRK4α < GRK3. several endogenous GRKs may phosphorylate the B2R and that the various GRKs, even without apparent effect on total GPCR phosphorylation levels, may induce distinct phosphorylation patterns with possible functional consequences for receptor desensitization and sequestration.

PRKCD (Protein kinase C delta type) down-regulates the activity of [this protein] by phosphorylation at Ser373 (SMGTLRTsISVERQI).
  Evidence (PMID 11517230; Homo sapiens, HEK-293 cell): In addition, we found a protein kinase C-dependent phosphorylation of Ser(346) that was mutually exclusive with the basal phosphorylation at Ser(348) and therefore may be implicated in differential regulation of B2 receptor activation. Functional analysis of receptor mutants revealed that a low phosphorylation stoichiometry is sufficient to initiate receptor sequestration while a clustered phosphorylation around Ser(346) is necessary for desensitization of the B2 receptor-induced phospholipase C activation.

hsa-miR-129-1-3p (microRNA) represses the expression of [this protein] by post transcriptional regulation.
  Evidence (PMID 25008064; Homo sapiens, BGC-823 cell): Expression of [this protein] was negatively related to miR-129-1-3p. Luciferase reporter assay showed that [this protein] was the target of the miR-129-1-3p. In summary, miR-129-1-3p inhibits the BGC-823 cell migration by targeting [this protein].

IRX1 (Iroquois-class homeodomain protein IRX-1) represses the expression of [this protein] by transcriptional regulation (indirect).
  Evidence (PMID 20440264; Homo sapiens, SGC-7901 cell): We identified a number of target genes by global microarray analysis after IRX1 transfection combined with real-time PCR and chromatin immunoprecipitation assay.  Downregulation of [this protein], PHYHIPL, HIST2H2BE, FGF7, PTGER1, NPTX1, EGR1, COL9A3, CUGBP2, DKK3 and BPI was confirmed.

Regulated entity: BDKRB2
Identifier: P30411
Protein name: B2 bradykinin receptor